PDCD7 (Homo sapiens): relations recorded in Comparative Toxicogenomics Database
Gene-to-gene relations here were derived automatically, often by joining two papers through a shared chemical. They need not mean that one gene acts on the other.

PDCD7 has its expression controlled by INS [PMID 28628672]; NOG [PMID 27188386].
PDCD7 is affected by 1,1,1-Trichloro-2-(o-chlorophenyl)-2-(p-chlorophenyl)ethane [PMID 19371625]; 2-methylcholine [PMID 21179406]; 2-palmitoylglycerol [PMID 37199045]; 3-isobutyl-1-methyl-7H-xanthine [PMID 28628672]; 4,4'-sulfonyldiphenol [PMID 28628672]; N(alpha)-methyl-L-tryptophan [PMID 31054353]; Resveratrol [PMID 19371625]; Silver [PMID 26014281]; benzo[a]pyrene [PMID 30157460]; bisphenol A [PMID 19371625, 34947998]; bisphenol F [PMID 28628672]; cadmium dichloride [PMID 26472689]; chloropicrin [PMID 26352163]; cocaine [PMID 18000554]; copper(II) sulfate [PMID 19549813]; dexamethasone [PMID 28628672]; dorsomorphin [PMID 27188386]; genistein [PMID 19371625]; indometacin [PMID 28628672]; leflunomide [PMID 28988120]; methotrexate [PMID 17400583]; phenylmercury acetate [PMID 26272509, 27188386]; sunitinib [PMID 31533062]; uranium atom [PMID 15672453]; valproic acid [PMID 23179753, 25979313, 28001369].
PDCD7 is affected by zearalenone [PMID 19371625].